primary fluorescent dioxobilin-type chlorophyll catabolite (cpd39371) in ModelSEED biochemistry

formula C34H39N4O7, charge -1; SMILES C=CC1=C(C)C(CC2=N/C(=C3\c4[nH]c(CC5NC(=O)C(C)=C5CC)c(C)c4C(=O)[C@@H]3C(=O)OC)[C@@H](CCC(=O)[O-])[C@@H]2C)NC1=O; InChIKey UNBPOXUZLVARJD-JMXLDNMHSA-M

Synonyms: pFDCC(1-); primary FDCC(1-)

ChEBI 167885

Formed in:
- O2 + Primary fluorescent chlorophyll catabolite + reduced [NADPH--hemoprotein reductase] <=> Formate + 2 H+ + primary fluorescent dioxobilin-type chlorophyll catabolite + oxidized [NADPH--hemoprotein reductase] (rxn56255)
Consumed in:
- H2O + primary fluorescent dioxobilin-type chlorophyll catabolite <=> H+ + Methanol + O13(4)-desmethyl pFDCC (rxn56256)